Possible Homo sapiens genes, matched automatically to the figure's text: APAF1, BAX, BAD

Caption: Schematic representation of molecular apoptosis pathways regulates by GLA. (1) GLA causing oxidative stress by ROS accumulation and lipid peroxidation, additionally, (2) has been report downregulation of mitochondrial CPT I, hexoquinase, and mitochondrial respiratory chain complexes I+III and IV, high levels of MDA. (3) Another mechanism reported is ROS/ASK1/JNK/p38 MAPK pathway. (4) All these events trigger intrinsic apoptosis by downregulation of Bcl-Xl, Bcl-2, upregulation of Bad, causing loss of mitochondrial membrane potential, and subsequent release of cytochrome c, activation of caspase-9 and -3, (5) leading to cleavage of PARP and DNA fragmentation. GLA: Gamma-linolenic acid. ROS: Reactive oxygen species. CPT I: carnitine palmitoyltransferase I. MDA: malondialdehyde. ASK1: Apoptosis signal-regulating kinase 1. JNK: c-Jun N-terminal kinase. P38 MAPK: p38 MAP Kinase. Bcl-Xl: B-cell lymphoma-extra-large. Bcl-2: Bad: Bcl-2 associated agonist of cell death. PARP: Poly (ADP-ribose) polymerase. DNA: Deoxyribonucleic acid.
Paper: The Involvement of Polyunsaturated Fatty Acids in Apoptosis Mechanisms and Their Implications in Cancer. Mayra Montecillo-Aguado, et al. Int J Mol Sci. 2023 Jul;24(14):11691. PMC10380946, F6
Pathway figure: Involvement of Polyunsaturated Fatty Acids in Apoptosis Mechanisms and Their Implications in Cancer
